UHPB-MONOMER (cpd29612) in ModelSEED biochemistry

Formed in:
- PHOSPHO-UHPB + UHPA-MONOMER <=> CPLX0-7754 + UHPB-MONOMER (rxn28761)
Consumed in:
- ATP + UHPB-MONOMER <=> ADP + PHOSPHO-UHPB (rxn29939)